Ro 41-0960
Rattus norvegicus, Comparative Toxicogenomics Database, MeSH C071721

Ro 41-0960 results in decreased expression of protein:
- Ccnd1, Parp1, Pcna (PMID 21896544)

Ro 41-0960 results in decreased expression of mRNA:
- Tgfb3 (PMID 21896544)

Ro 41-0960 results in increased expression of mRNA:
- Tp53 (PMID 21896544)
